Glycan: (Gal)7 (GlcNAc)9 (LFuc)1 (Man)3 (Neu5Ac)4 (Asn)1
KEGG glycan G04688

[Properties]
- Mass: 4761.4 (Asn)
- Composition: (Gal)7 (GlcNAc)9 (LFuc)1 (Man)3 (Neu5Ac)4 (Asn)1

[Cross-references]
- CCSD
- GlyTouCan: G25392ZR
- JCGGDB: JCGG-STR029354
